Curated chemical-gene interactions, Comparative Toxicogenomics Database
Organism: Homo sapiens

The compound results in increased expression of mRNA:
- MIR126, MIR1267, MIR1290, MIR1291, MIR142, MIR192, MIR214, MIR223, MIR27A, MIR28, MIR362, MIR375, MIR454, MIR483, MIR545, MIR561, MIR590, MIR599, MIR623, MIR625, MIR661, MIRLET7G (PMID 30602960)
- BECN1 (PMID 26688254)

The compound results in decreased expression of mRNA:
- MIR122, MIR141, MIR150, MIR155, MIR193B, MIR642A (PMID 30602960)
- RIPK1 (PMID 26688254)

The compound results in decreased activity of protein:
- ACHE (PMID 12191869)
- ALAD (PMID 8687997)
- BCHE (PMID 21673941)
- PNPLA6 (PMID 10447555)

The compound metabolite results in decreased activity of protein:
- ACHE (PMID 30625376)

The compound results in increased phosphorylation of protein:
- PNPLA6 (PMID 2170085)

The compound metabolite affects the activity of protein:
- TP53 (PMID 35435491)

Interactions in context:
- asoxime chloride inhibits the reaction [the compound results in decreased activity of ACHE protein] (PMID 18804659, 21673941, 22982773)
- HLo 7 inhibits the reaction [the compound results in decreased activity of ACHE protein] (PMID 8783813)
- the compound binds to and results in increased phosphorylation of ACHE protein (PMID 11453739)
- [the compound co-treated with decamethrin] results in decreased activity of ACHE protein (PMID 12191869)
- the compound promotes the reaction [Methomyl results in decreased activity of ACHE protein] (PMID 19371631)
- the compound promotes the reaction [Paraoxon results in decreased activity of ACHE protein] (PMID 19371630)
- Methomyl promotes the reaction [the compound results in decreased activity of ACHE protein] (PMID 19371631)
- N,N'-monomethylenebis(pyridiniumaldoxime) inhibits the reaction [the compound results in decreased activity of ACHE protein] (PMID 21673941)
- Obidoxime Chloride inhibits the reaction [the compound results in decreased activity of ACHE protein] (PMID 21673941, 22982773, 26200596)
- Paraoxon promotes the reaction [the compound results in decreased activity of ACHE protein] (PMID 19371630)
- pralidoxime inhibits the reaction [the compound results in decreased activity of ACHE protein] (PMID 18070496, 18804659, 21673941)
- Thiosemicarbazones inhibits the reaction [the compound results in decreased activity of ACHE protein] (PMID 22542756)
- Trimedoxime inhibits the reaction [the compound results in decreased activity of ACHE protein] (PMID 21673941)
- the compound binds to and results in decreased activity of BCHE protein (PMID 20229498)
- Thiosemicarbazones inhibits the reaction [the compound results in decreased activity of BCHE protein] (PMID 22542756)

Effects on cell and tissue processes:
- the compound results in increased positive regulation of cell death, in Keratinocytes, Cell Line (PMID 26688254)
- the compound results in increased positive regulation of cell death, in Bronchi, Epithelial Cells, Cell Line (PMID 26688254)
- the compound results in increased positive regulation of vacuole organization, in Keratinocytes, Cell Line (PMID 26688254)
- the compound results in increased positive regulation of vacuole organization, in Bronchi, Epithelial Cells, Cell Line (PMID 26688254)

Compound: methamidophos (MeSH C014655)
